Gene–pathway network of over-dominant and under-dominant genes associated with lipid and energy metabolism and meat quality
Heterosis-Based Identification of Candidate Genes Associated with Lipid Metabolism and Meat Quality in Crossbred Pigs. Teerath Kumar Suthar, et al. Animals (Basel). 2026 Feb;16(3). PMC12896934, F3

Gene–pathway network of over-dominant and under-dominant genes associated with lipid and energy metabolism and meat quality. This bipartite network illustrates the relationships between KEGG pathways (nodes in gold) and genes classified as over-dominant (blue) or under-dominant (red) based on heterosis-related expression patterns

Automatic matches of the figure's words to Homo sapiens gene names (unchecked): LIPC, DGKQ, DGKG, LIPG, TKFC, AGPAT2, ATP5MC2, MT-CO1, NDUFC2, MT-CO3, COX11, COX6A1, MT-ND6, COX10, MT-CO2, NDUFB11, COX7A2L, COX7A1, ADCY1, TSHR, PNPLA2, GNAS, ADCY9, GNAI3, STRADA, EEF2K, EIF4E, CALM3, IGF1, CREB3L1, CREB3, MLYCD, PPP1CA, PPP2R5D, CCND1, PRKCZ, ARAF, PFKFB1, PPARGC1A, SREBF1, PIK3CD, RHOQ, PPP2CA, ULK1, VEGFA, SLC8A1, PDGFA, FLT1, CAMK1G, NGF, KDR, GDNF, CXCR4, CCKAR, PLCB2, EDNRA, AGTR1, ADRB2, FGF1, BDKRB2, NFATC2, PTGFR, P2RX7, PDE1C, PDGFD, AVPR1A, CYSLTR2, GNA14, HRC, EDNRB, VEGFD, PLCG2, MYLK, RAPGEF1, FABP4, INPPL1, PRKAG2, DVL2, NPRL3, NRAS, FASN, G6PC3, DVL1, CBLB, ACACA, RPS6KA2, HK1, CPT1A, MTOR, ULK2, PGM1, PPARG, LAMTOR4, PGAM1, CASTOR2, FZD1, MLST8, TELO2, ACSS2, GAPDH, ADPGK, ACSBG1, CHUK, PLTP, ACSL5, FADS2, PGM2, APOA1, ACOX3, FABP5, RXRA, FABP3
